unm_ts236 (ZFIN:ZDB-GENE-070117-367)
Organism: Danio rerio
Type: Gene Ontology causal activity model

Annotated activities:
- ZDB-GENE-070117-367 acts causally upstream of or within developmental pigmentation [mutant phenotype: PMID 9007256]